SNX22 (sorting nexin 22)
Signalling relations curated in SPIKE. Organism: Homo sapiens.

Interacts with: DVL3 (IP) [PMID 16189514]